EC 3.5.5.7: Aliphatic nitrilase (BRENDA) (part 1 of 4)
Reaction: R-CN + 2 H2O = R-COOH + NH3
Class: Aliphatic nitrilase
KEGG pathways: Aminobenzoate degradation; Microbial metabolism in diverse environments; Nitrogen metabolism; Tryptophan metabolism
MetaCyc pathways: acrylonitrile degradation II; indole glucosinolate activation (herbivore attack); indole-3-acetate biosynthesis II; indole-3-acetate biosynthesis V (bacteria and fungi)
BRENDA pathways: degradation of aromatic, nitrogen containing compounds

Protein:
- Rhodococcus rhodochrous, Rhodococcus rhodochrous K22, Comamonas testosteroni, Acidovorax facilis, Acidovorax facilis 72W, Pseudomonas fluorescens, no activity in Aeropyrum pernix, no activity in Pyrococcus furiosus, no activity in Pyrococcus horikoshii, Pyrococcus abyssi, Pyrococcus abyssi GE5 / CNCM I-1302 / DSM 25543, Pseudomonas fluorescens 11387, Pseudomonas putida, Pseudomonas putida 11388, Streptomyces sp., Streptomyces sp. MTCC 7546, Rhodococcus rhodochrous tg1-A6, Acinetobacter sp., Acinetobacter sp. AK226, Pseudomonas sp., Pseudomonas sp. S1, Bradyrhizobium sp., Bradyrhizobium sp. ORS278, Rhodococcus rhodochrous J1, Alcaligenes sp., Alcaligenes sp. ECU0401, Rhodococcus erythropolis, Rhodococcus erythropolis CGMCC 1.2362, Rhodococcus rhodochrous BX2, Achromobacter xylosoxidans, Acidovorax oryzae, Afipia carboxidovorans, Afipia carboxidovorans OM5, Agrobacterium rhizogenes, Agrobacterium rhizogenes ATCC 15834, Amycolatopsis taiwanensis, Azospirillum halopraeferens, Betaproteobacteria bacterium, Betaproteobacteria bacterium MOLA814, Bosea sp. 117, Bradyrhizobium elkanii, Bradyrhizobium sp. th.b2, Burkholderia gladioli, Burkholderia sp. BT03, Colletotrichum fioriniae, Colletotrichum fioriniae PJ7, Cupriavidus sp. WS, Danaus plexippus, Danaus plexippus F2, Janthinobacterium sp. Marseille, Marinomonas ushuaiensis, Marinomonas ushuaiensis DSM 15871, Mesorhizobium loti, Methylibium petroleiphilum, Methylobacterium sp. 88A, Methylobacterium sp. L2-4, Methylopila sp. 73B, Methylopila sp. M107, Methyloversatilis universalis, Nocardia sp. C-14-1, Paraburkholderia kururiensis, Paraburkholderia mimosarum, Polycyclovorans algicola, Rhizobium leguminosarum, Rhizobium leguminosarum bv. viciae 3841, Rhizobium sp. JGI 0001019-L19, Rhizoctonia solani, Rhizoctonia solani 123E, Saccharomonospora viridis, Saccharomonospora viridis DSM 43017, Serratia sp. M24T3, Sorangium cellulosum, Sorangium cellulosum So0157-2, Starkeya novella, Teredinibacter turnerae, Variovorax paradoxus, Variovorax paradoxus EPS, Variovorax sp. P21, Xanthobacter sp. 126, Cupriavidus necator, Pannonibacter carbonis, Pannonibacter carbonis Q4.6, Bradyrhizobium japonicum, Bradyrhizobium japonicum USDA110 [Kobayashi 1992, Kobayashi 1990, Levy-Schil 1995, Chauhan 2003, Bergeron 2006, Mueller 2006, Hann 2004, Holtze 2006, Khandelwal 2007, Luo 2008, Nigam 2009, Thuku 2009, Sharma 2009, He 2011, Fang 2015, Sharma 2018, Fan 2017, Liu 2019, Han 2015]
- from soil; Pseudomonas sp., Pseudomonas sp. S1 [Dhillon 1999]
- of teleomorph Pichia guilliermondii NRRL Y-2075, identical sequence of domains D1 and D2; isolated from gold mine extraction circuit liquid, inducible enzyme; Meyerozyma guilliermondii, Meyerozyma guilliermondii UFMG-Y65 [Dias 2000]
- re-classified from Agrobacterium to Rhizobium; Rhizobium sp., Rhizobium sp. 11401 [Holtze 2006]
- strain PCC 6803; Synechocystis sp. [Mukherjee 2006]
- A0A0E3D8K7; Fusarium proliferatum, Fusarium proliferatum AUF-2 [Yusuf 2015]
- A0A286S9Z8, A0A291PNG0; Achromobacter denitrificans, Achromobacter denitrificans C-32 [Novikov 2017]
- A4YWK0; Bradyrhizobium sp. ORS 278 [Sharma 2018]
- E1A0Z9; uncultured bacterium [Bayer 2011]
- EBL_c27840 (I2BBF1); Shimwellia blattae, Shimwellia blattae ATCC 29907 [Sharma 2018]
- G5DDB2; Cereibacter sphaeroides, Cereibacter sphaeroides LHS-305 [Wang 2014]
- groEL (Q9WYX6); Thermotoga maritima [Chen 2015]
- merR (A0A0H3K0Y4); Synechococcus elongatus [Sharma 2009]
- merR (Q55949); Synechocystis sp. [Thuku 2009, Zhang 2014]
- Mpe_A0993 (A2SEG6); Methylibium petroleiphilum [Sharma 2009]
- NIT4 (P46011) (gene nit4, enzyme Nit4); Arabidopsis thaliana [Brenner 2002]
- nitA (Q03217); Rhodococcus rhodochrous J1 [Thuku 2009]
- nitA (Q03217) (gene nitA); Rhodococcus rhodochrous [Brenner 2002]
- nitA (Q03217) (strain ATCC 33278; nitA (Q03217): strain ATCC 33278); Rhodococcus rhodochrous [Yeom 2008]
- nitA (Q59329); Comamonas testosteroni [Thuku 2009]
- nitA (Q5EG61); Pseudomonas fluorescens, Pseudomonas fluorescens EBC191 [Brunner 2018]
- PFL_2909 (Q4KCL8); Pseudomonas fluorescens, Pseudomonas fluorescens Pf-5 [Kim 2009]
- Psyr_0007 (Q500U1); Pseudomonas syringae pv. syringae, Pseudomonas syringae pv. syringae B728a [Sharma 2009, Sharma 2018]
- Q02068; Rhodococcus rhodochrous K22, Rhodococcus rhodochrous [Thuku 2009, Shen 2021]
- Q02068, nitA (Q03217); Rhodococcus rhodochrous [Thuku 2009]
- Sala_1388 (Q1GTC0); Sphingopyxis alaskensis, Sphingopyxis alaskensis DSM 13593 [Sharma 2018]
- Synpcc7942_0839 (Q31PZ9); Synechococcus elongatus PCC 6301 [Sharma 2018]

Reaction and mechanism:
- R-CN + 2 H2O = R-COOH + NH3 (enzyme structure and reaction mechanism); Arabidopsis thaliana [Brenner 2002]
- R-CN + 2 H2O = R-COOH + NH3 (enzyme structure, covalent mechanism, formation of an enzyme-thioimidate intermediate rather than addition of water to the nitrile); Rhodococcus rhodochrous [Brenner 2002]
- R-CN + 2 H2O = R-COOH + NH3 (hydrolysis of substrates probably involves the conjugated pi-electron system of the aromatic ring of substrate or Tyr-142 as an electron acceptor); Rhodococcus rhodochrous [Yeom 2008]
- R-CN + 2 H2O = R-COOH + NH3 (preferentially hydrolyses aliphatic nitriles, some of which are apparently not substrates for other known nitrilases, EC 3.5.5.1. Substrates include crotonitrile, acrylnitrile and glutaronitrile); Pseudomonas sp. [Dhillon 1999]

Substrates and products:
- Nit1 does not hydrolyze malononitrile, mandelonitrile, 4-cyanobenzoic acid, 3-ethoxybenzonitrile, 4-hydroxybenzonitrile, alpha-methylbenzyl cyanide, acrylonitrile, 4-tolunitrile, and benzonitrile; uncultured bacterium [Bayer 2011]
- Nit1 is an aliphatic nitrilase favoring dinitriles over mononitriles; uncultured bacterium [Bayer 2011]
- compounds with a nitrile group bound to an aromatic ring or amino acid are not hydrolyzed by recombinant nitrilase; Pyrococcus abyssi, Pyrococcus abyssi GE5 / CNCM I-1302 / DSM 25543 [Mueller 2006]
- enzyme displays a high specificity towards dinitrile substrates; Pseudomonas fluorescens, Pseudomonas fluorescens Pf-5 [Kim 2009]
- isovaleronitrile, benzonitrile, and pyridine-3-carbonitrile are weak substrates; Streptomyces sp., Streptomyces sp. MTCC 7546 [Khandelwal 2007]
- lack of acide amide production; Rhodococcus rhodochrous [Brenner 2002]
- no activity with fumaronitrile and succinonitrile; Fusarium proliferatum, Fusarium proliferatum AUF-2 [Yusuf 2015]
- no activity with iminodiacetonitrile, glycolonitrile, 3-hydroxyglutaronitrile, phenylacetonitrile, 1,2-phenylenediacetonitrile, mandelonitrile, and indole-3-acetonitrile; Cereibacter sphaeroides, Cereibacter sphaeroides LHS-305 [Wang 2014]
- no activity with mandelonitrile, glycolonitrile; Thermotoga maritima [Chen 2015]
- preferred substrate: aliphatic nitriles; Rhodococcus rhodochrous, Rhodococcus rhodochrous K22 [Shen 2021]
- the cells are also active on benzoic acid to a lesser extent compared to aliphatic nitriles; Alcaligenes sp., Rhodococcus erythropolis, Rhodococcus erythropolis CGMCC 1.2362, Alcaligenes sp. ECU0401 [He 2011]
- the enzyme catalyzes regioselectively the conversion of aliphatic dinitriles to cyanocarboxylic acids; Acidovorax facilis, Acidovorax facilis 72W [Chauhan 2003]
- the enzyme shows a broad hydrolytic activity toward aliphatic and heterocyclic nitriles and shows high tolerance of 3-cyanopyridine. No activity with: benzonitrile, phenylacetonitrile, 4-chlorobenzyl cyanide, mandelonitrile, 2-chloromandelonitrile, alpha-methylphenylacetonitrile, 1,2-phenylenediacetonitrile, dodecanenitrile; Cupriavidus necator [Fan 2017]
- the enzyme shows broad substrate specificity towards aliphatic, aromatic, and heterocyclic nitriles; Pannonibacter carbonis, Pannonibacter carbonis Q4.6 [Liu 2019]
- the enzyme shows preference for unsaturated aliphatic substrates containing 5-6 carbon atoms. Increased reaction rates are also found for aliphatic nitriles carrying electron withdrawing substituents (e.g. chloro- or hydroxy-groups) close to the nitrile group. Aliphatic dinitriles are attacked only at one of the nitrile groups and with most of the tested dinitriles the monocarboxylates are detected as major products. Substrates converted with 1% less compared to the activity with 3-hexenedinitrile: 2-methylbutyronitrile, decanedinitrile, octanedinitrile, cis,trans-crotononitrile, popionitrile, isovaleronitrile, lactonitrile, butyronitrile; Pseudomonas fluorescens [Brunner 2018]
- (E)-2-methyl-2-butenenitrile + H2O -> (E)-2-methyl-2-butenoic acid + NH3 (regioselective hydrolysis, no detectable conversion of (Z)-2-methyl-2-butenenitrile); Acidovorax facilis, Acidovorax facilis 72W [Hann 2004]
- 1,4-dicyano-2-butene + H2O -> ? (42.6% of the activity with crotononitrile); Rhodococcus rhodochrous [Kobayashi 1990]
- 1,4-dicyanobutane + H2O -> ? (114.3% activity compared to 3-cyanopyridine); Cereibacter sphaeroides [Wang 2014]
- 1,8-dicyanooctane + H2O -> ? (114.3% activity compared to 3-cyanopyridine); Cereibacter sphaeroides [Wang 2014]
- 1-cyclohexeneacetonitrile + H2O -> 1-cyclohexene carboxylate + NH3 (18.2% of the activity with crotononitrile); Rhodococcus rhodochrous [Kobayashi 1990]
- 1-cyclopenteneacetonitrile + H2O -> 1-cyclopentene carboxylate + NH3 (24.9% of the activity with crotononitrile); Rhodococcus rhodochrous [Kobayashi 1990]
- 2 fumarodinitrile + 3 H2O -> 3-cyanoacrylamide + 3-cyanoacrylic acid + NH3 (11% compared to the activity with 3-hexenedinitrile. Fumarodinitrile is converted to the monocarboxylate and the monocarboxamide in a ratio of about 65:35); Pseudomonas fluorescens [Brunner 2018]
- 2,4-dicyano-1-butene + H2O -> ? (127% of the activity with crotononitrile); Rhodococcus rhodochrous [Kobayashi 1990]
- 2,6-dichlorobenzonitrile + H2O -> 2,6-dichlorobenzamide + ?; Pseudomonas fluorescens, Pseudomonas putida, Rhizobium sp., Pseudomonas putida 11388, Pseudomonas fluorescens 11387, Rhizobium sp. 11401 [Holtze 2006]
- 2-aminocrotononitrile + H2O -> 2-aminocrotonic acid + NH3 (30.3% of the activity with crotononitrile); Rhodococcus rhodochrous, Rhodococcus rhodochrous K22 [Kobayashi 1990]
- 2-butenenitrile + H2O -> 2-butenoic acid + NH3; Synechocystis sp. [Mukherjee 2006]
- 2-butenenitrile + H2O worst substrate; products: 2-butenic acid + NH3; Synechocystis sp. [Zhang 2014]
- 2-chloroacrylonitrile + H2O -> 2-chloroacrylic acid + NH3 (47.1% of the activity with crotononitrile); Rhodococcus rhodochrous [Kobayashi 1990]
- 2-chloropropionitrile + 2 H2O -> 2-chloropropionic acid + NH3 (86% compared to the activity with 3-hexenedinitrile); Pseudomonas fluorescens [Brunner 2018]
- 2-cyanopyridine + 2 H2O -> 2-pyridine carboxylic acid + NH3; Rhodococcus rhodochrous [Yeom 2008]
- 2-cyanopyridine + 2 H2O -> pyridine 2-carboxylic acid + NH3 (110% activity compared to benzonitrile); Fusarium proliferatum [Yusuf 2015]
- 2-cyanopyridine + 2 H2O -> pyridine 2-carboxylic acid + NH3 (activity is 3.35fold higher compared to activity with 3-cyanopyridine); Cupriavidus necator [Fan 2017]
- 2-cyanopyridine + 2 H2O -> pyridine 2-carboxylic acid + NH3 (low activity); Meyerozyma guilliermondii [Dias 2000]
- 2-cyanopyridine + 2 H2O second best substrate; products: pyridine 2-carboxylic acid + NH3; Synechocystis sp. [Zhang 2014]
- 2-furonitrile + H2O -> furoic acid + NH3 (52.0% of the activity with crotononitrile); Rhodococcus rhodochrous [Kobayashi 1990]
- 2-hydroxy-3-butenenitrile + 2 H2O -> 2-hydroxybut-3-enoic acid + NH3 (8% compared to the activity with 3-hexenedinitrile); Pseudomonas fluorescens [Brunner 2018]
- 2-hydroxybutyronitrile + H2O -> 2-hydroxybutyrate + NH3 (3% compared to the activity with 3-hexenedinitrile); Pseudomonas fluorescens [Brunner 2018]
- 2-methyl-2-butenenitrile + H2O -> 2-methyl-2-butenoic acid + NH3 (14.9% of the activity with crotononitrile); Rhodococcus rhodochrous [Kobayashi 1990]
- 2-methyl-3-butenenitrile + 2 H2O -> 2-methyl-but-3-enoic acid + NH3 (3% compared to the activity with 3-hexenedinitrile); Pseudomonas fluorescens [Brunner 2018]
- 2-methyl-3-butenenitrile + H2O -> 2-methyl-3-butenoic acid + NH3 (46.8% of the activity with crotononitrile); Rhodococcus rhodochrous [Kobayashi 1990]
- 2-methyleneglutarodinitrile + H2O -> ? + NH3 (11% compared to the activity with 3-hexenedinitrile. 2-Methyleneglutarodinitrile is mainly converted to the corresponding monocarboxylic acid , but also some traces of the monoamide are formed); Pseudomonas fluorescens [Brunner 2018]
- 2-methylglutaronitrile + 2 H2O -> 4-cyanopentanoic acid + NH3 (77% activity compared to glutaronitrile); uncultured bacterium [Bayer 2011]
- 2-methylglutaronitrile + 2 H2O -> 4-cyanopentanoic acid + NH3 (activity is 10% compared to activity with 3-cyanopyridine); Cupriavidus necator [Fan 2017]
- 2-methylglutaronitrile + 4 H2O -> 2-methylglutarate + 2 NH3 (23.3% activity compared to 3-cyanopyridine); Cereibacter sphaeroides [Wang 2014]
- 2-methylglutaronitrile + 4 H2O -> 2-methylglutaric acid + 2 NH3; Streptomyces sp. [Khandelwal 2007]
- 2-methylglutaronitrile + 4 H2O -> 2-methylglutaric acid + 2 NH3 (activity is 2.3fold higher as compared to activity with 3-cyanopyridine); Pannonibacter carbonis, Pannonibacter carbonis Q4.6 [Liu 2019]
- 2-pentenenitrile + H2O -> 2-pentenoic acid + NH3 (6.33% of the activity with crotononitrile); Rhodococcus rhodochrous [Kobayashi 1990]
- 2-phenylbutyronitrile + 2 H2O -> 2-phenylpropionic acid + NH3 (activity is 11% compared to activity with 3-cyanopyridine); Cupriavidus necator [Fan 2017]
- 2-phenylpropionitrile + 2 H2O -> 2-phenylpropionic acid + NH3; Pseudomonas fluorescens [Brunner 2018]
- 2-thiopheneacetonitrile + H2O -> thiophene-2-carboxylate + NH3 (73.5% of the activity with crotononitrile); Rhodococcus rhodochrous [Kobayashi 1990]
- 2-thiophenecarbonitrile + H2O -> 2-thiophenecarboxylate + NH3 (61.1% of the activity with crotononitrile); Rhodococcus rhodochrous [Kobayashi 1990]
- 3,3'-oxydipropionitrile + H2O -> ? + NH3 (29.0% of the activity with crotononitrile); Rhodococcus rhodochrous [Kobayashi 1990]
- 3-aminobutyronitrile + H2O -> 3-aminobutyric acid + NH3 (201% activity compared to benzonitrile); Fusarium proliferatum [Yusuf 2015]
- 3-aminopropionitrile + 2 H2O -> beta-alanine + NH3 (the enzyme catalyzes the hydrolysis of 3-aminopropionitrile at high substrate concentration up to 3 M. With the increase of substrate concentration, 3-aminopropanamide is formed, reaching 33% at the substrate concentration of 3 M); Bradyrhizobium japonicum, Bradyrhizobium japonicum USDA110 [Han 2015]
- 3-butenenitrile + H2O -> 3-butenoic acid + NH3; Synechocystis sp. [Mukherjee 2006]
- 3-chloropropionitrile + H2O -> 3-chloropropanoate + NH3 (113% of the activity with crotononitrile); Rhodococcus rhodochrous [Kobayashi 1990]
- 3-cyanopyridine + 2 H2O -> nicotinic acid + NH3; Rhodococcus rhodochrous, Rhodococcus rhodochrous J1 [Thuku 2009]
- 3-cyanopyridine + 2 H2O -> pyridine 3-carboxylic acid + NH3; Meyerozyma guilliermondii, Synechocystis sp., Cupriavidus necator, Pannonibacter carbonis, Pannonibacter carbonis Q4.6, Thermotoga maritima [Dias 2000, Zhang 2014, Fan 2017, Liu 2019, Chen 2015]
- 3-cyanopyridine + 2 H2O -> pyridine 3-carboxylic acid + NH3 (100% activity); Cereibacter sphaeroides, Cereibacter sphaeroides LHS-305 [Wang 2014]
- 3-cyanopyridine + 2 H2O -> pyridine 3-carboxylic acid + NH3 (151% activity compared to benzonitrile); Fusarium proliferatum [Yusuf 2015]
- 3-cyanopyridine + H2O -> 3-carboxypyridine + NH3 (11% activity compared to glutaronitrile); uncultured bacterium [Bayer 2011]
- 3-cyanopyridine + H2O -> 3-carboxypyridine + NH3 (7.72% of the activity with crotononitrile); Rhodococcus rhodochrous [Kobayashi 1990]
- 3-ethoxyacrylonitrile + H2O -> 3-ethoxyacrylic acid + NH3 (19.1% of the activity with crotononitrile); Rhodococcus rhodochrous, Rhodococcus rhodochrous K22 [Kobayashi 1990]
- 3-ethoxybenzonitrile + H2O -> 3-ethoxybenzoate + NH3 (21.1% of the activity with crotononitrile); Rhodococcus rhodochrous [Kobayashi 1990]
- 3-hexenedinitrile + H2O -> ? + NH3; Pseudomonas fluorescens [Brunner 2018]
- 3-hydroxyglutaronitrile + 4 H2O -> 3-hydroxyglutaric acid + 2 NH3 (activity is 38% compared to activity with 3-cyanopyridine); Cupriavidus necator [Fan 2017]
- 3-hydroxypropionitrile + 2 H2O -> 3-hydroxypropionitrile + NH3 (activity is 1.5fold higher compared to activity with 3-cyanopyridine); Cupriavidus necator [Fan 2017]
- 3-methoxybenzonitrile -> 3-methoxybenzoate + NH3 (24.8% of the activity with crotononitrile); Rhodococcus rhodochrous [Kobayashi 1990]
- 3-nitrobenzonitrile + H2O -> 3-nitrobenzoate + NH3 (74.5% of the activity with crotononitrile); Rhodococcus rhodochrous [Kobayashi 1990]
- 3-nitrobenzonitrile + H2O -> 3-nitrobenzoic acid + NH3 (110% activity compared to benzonitrile); Fusarium proliferatum [Yusuf 2015]
- 3-pentenenitrile + H2O -> 3-pentenoic acid + NH3 (132% of the activity with crotononitrile); Rhodococcus rhodochrous [Kobayashi 1990]
- 3-phenylpropionitrile + 2 H2O -> 3-phenylpropionic acid + NH3 (activity is 2.15fold higher as compared to activity with 3-cyanopyridine); Pannonibacter carbonis [Liu 2019]
- 3-phenylpropionitrile + 2 H2O -> 3-phenylpropionic acid + NH3 (activity is 61% compared to activity with 3-cyanopyridine); Cupriavidus necator [Fan 2017]
- 3-phenylpropionitrile + H2O -> 3-phenylpropanoate + NH3 (147.3% activity compared to 3-cyanopyridine); Cereibacter sphaeroides [Wang 2014]
- 3-phenylpropionitrile + H2O -> 3-phenylpropionic acid + NH3 (151% activity compared to benzonitrile); Fusarium proliferatum, Fusarium proliferatum AUF-2 [Yusuf 2015]
- 3-phenylpropionitrile + H2O -> ? (59% activity compared to glutaronitrile); uncultured bacterium [Bayer 2011]
- 3-thiopheneacetonitrile + H2O -> thiophene-3-carboxylate + NH3 (66.3% of the activity with crotononitrile); Rhodococcus rhodochrous [Kobayashi 1990]
- 3-tolunitrile + H2O -> 3-methylbenzenecarboxylic acid + NH3 (67.9% of the activity with crotononitrile); Rhodococcus rhodochrous [Kobayashi 1990]
- 3-xylylene dicyanide + H2O -> ? (14.62% of the activity with crotononitrile); Rhodococcus rhodochrous [Kobayashi 1990]
- 4-aminobenzonitrile + 2 H2O -> 4-aminobenzoic acid + NH3 (57.6% compared to the activity with 3-cyanopyridine); Thermotoga maritima [Chen 2015]
- 4-aminobutyronitrile + H2O -> 4-aminobutyric acid + NH3 (251% activity compared to benzonitrile); Fusarium proliferatum [Yusuf 2015]
- 4-chlorobutyronitrile + 2 H2O -> 4-chlorobutanoic acid + NH3 (66.7% compared to the activity with 3-cyanopyridine); Thermotoga maritima [Chen 2015]
- 4-chlorobutyronitrile + 2 H2O -> 4-chlorobutanoic acid + NH3 (activity is 2.44fold higher as compared to activity with 3-cyanopyridine); Pannonibacter carbonis [Liu 2019]
- 4-chlorobutyronitrile + 2 H2O -> 4-chlorobutyric acid + NH3 (activity is 1.49fold higher compared to activity with 3-cyanopyridine); Cupriavidus necator [Fan 2017]
- 4-chlorobutyronitrile + H2O -> 4-chlorobutyrate + NH3 (116% of the activity with crotononitrile); Rhodococcus rhodochrous [Kobayashi 1990]
- 4-chlorobutyronitrile + H2O -> 4-chlorobutyrate + NH3 (135% activity compared to 3-cyanopyridine); Cereibacter sphaeroides, Cereibacter sphaeroides LHS-305 [Wang 2014]
- 4-cyano-1-cyclohexene + H2O -> 1-cyclohexene-4-carboxylate + NH3 (7.03% of the activity with crotononitrile); Rhodococcus rhodochrous [Kobayashi 1990]
- 4-cyanopyridine + 2 H2O -> 4-pyridinecarboxylic acid + NH3 (50% of the activity with acrylonitrile); Rhodococcus rhodochrous, Rhodococcus rhodochrous tg1-A6 [Luo 2008]
- 4-cyanopyridine + 2 H2O -> pyridine 4-carboxylic acid + NH3 (225% activity compared to benzonitrile); Fusarium proliferatum [Yusuf 2015]
- 4-cyanopyridine + 2 H2O -> pyridine 4-carboxylic acid + NH3 (activity is 3fold higher compared to activity with 3-cyanopyridine); Cupriavidus necator [Fan 2017]
- 4-cyanopyridine + 2 H2O -> pyridine 4-carboxylic acid + NH3 (low activity); Meyerozyma guilliermondii [Dias 2000]
- 4-cyanopyridine + H2O -> 4-carboxypyridine + NH3 (9.71% of the activity with crotononitrile); Rhodococcus rhodochrous [Kobayashi 1990]
- 4-nitrobenzonitrile + H2O -> 4-nitrobenzoic acid + NH3 (151% activity compared to benzonitrile); Fusarium proliferatum [Yusuf 2015]
- acetamide + H2O -> ?; Meyerozyma guilliermondii, Meyerozyma guilliermondii UFMG-Y65 [Dias 2000]
- acetonitrile + 2 H2O -> acetic acid + NH3 (19.1% compared to the activity with 3-cyanopyridine); Thermotoga maritima [Chen 2015]
- acetonitrile + H2O -> ? (5% activity compared to glutaronitrile); uncultured bacterium [Bayer 2011]
- acetonitrile + H2O -> acetate + NH3; Pseudomonas sp., Pseudomonas sp. S1, Meyerozyma guilliermondii, Meyerozyma guilliermondii UFMG-Y65, Rhodococcus rhodochrous, Rhodococcus rhodochrous BX2 [Dhillon 1999, Dias 2000, Fang 2015]
- acetonitrile + H2O -> acetate + NH3 (135% activity compared to benzonitrile); Fusarium proliferatum, Fusarium proliferatum AUF-2 [Yusuf 2015]
- acetonitrile + H2O -> acetate + NH3 (28.3% of the activity with crotononitrile); Rhodococcus rhodochrous [Kobayashi 1990]
- acetonitrile + H2O -> acetic acid + NH3; Streptomyces sp. [Khandelwal 2007]
- acrylamide + H2O -> ?; Meyerozyma guilliermondii, Meyerozyma guilliermondii UFMG-Y65 [Dias 2000]
- acrylonitrile + 2 H2O -> acrylic acid + NH3; Achromobacter denitrificans, Achromobacter denitrificans C-32 [Novikov 2017]
- acrylonitrile + 2 H2O -> acrylic acid + NH3 (2.8% compared to the activity with 3-cyanopyridine); Thermotoga maritima [Chen 2015]
- acrylonitrile + 2 H2O -> acrylic acid + NH3 (5% compared to the activity with 3-hexenedinitrile); Pseudomonas fluorescens [Brunner 2018]
- acrylonitrile + 2 H2O -> acrylic acid + NH3 (acrylonitrile is the best substrates for nitC1-encoded nitrilase); Achromobacter denitrificans, Achromobacter denitrificans C-32 [Novikov 2017]
- acrylonitrile + 2 H2O -> acrylic acid + NH3 (activity is 2.2fold higher as compared to activity with 3-cyanopyridine); Pannonibacter carbonis, Pannonibacter carbonis Q4.6 [Liu 2019]
- acrylonitrile + H2O -> acrylate + NH3; Rhodococcus rhodochrous, Streptomyces sp. [Brenner 2002, Nigam 2009]
- acrylonitrile + H2O -> acrylate + NH3 (25.9% activity compared to 3-cyanopyridine); Cereibacter sphaeroides [Wang 2014]
- acrylonitrile + H2O -> acrylate + NH3 (most effective substrate); Pseudomonas sp. [Dhillon 1999]
- acrylonitrile + H2O -> acrylic acid + NH3; Rhodococcus rhodochrous, Rhodococcus rhodochrous K22, Streptomyces sp., Streptomyces sp. MTCC 7546, Pseudomonas fluorescens, Pseudomonas fluorescens Pf-5, Rhodococcus rhodochrous BX2 [Kobayashi 1992, Khandelwal 2007, Kim 2009, Fang 2015]
- acrylonitrile + H2O -> acrylic acid + NH3 (100% activity); Pseudomonas sp., Pseudomonas sp. S1 [Thuku 2009]
- acrylonitrile + H2O -> acrylic acid + NH3 (128% activity compared to benzonitrile); Rhodococcus rhodochrous, Rhodococcus rhodochrous J1 [Thuku 2009]
- acrylonitrile + H2O -> acrylic acid + NH3 (144% activity compared to racemic Ibu-CN); Acinetobacter sp., Acinetobacter sp. AK226 [Thuku 2009]
- acrylonitrile + H2O -> acrylic acid + NH3 (348% of the activity with crotononitrile); Rhodococcus rhodochrous, Rhodococcus rhodochrous K22 [Kobayashi 1990]
- acrylonitrile + H2O -> acrylic acid + NH3 (400% activity compared to benzonitrile); Fusarium proliferatum, Fusarium proliferatum AUF-2 [Yusuf 2015]
- acrylonitrile + H2O -> acrylic acid + NH3 (at 23% of the activity with adiponitrile); Comamonas testosteroni [Levy-Schil 1995]
- acrylonitrile + H2O -> acrylic acid + NH3 (best substrate); Rhodococcus rhodochrous, Rhodococcus rhodochrous tg1-A6 [Luo 2008]
- acrylonitrile + H2O -> acrylic acid + NH3 (high activity); Meyerozyma guilliermondii, Meyerozyma guilliermondii UFMG-Y65 [Dias 2000]
- acrylonitrile + H2O -> acrylic acid + NH3 (the enzyme shows higher activity with acrylonitrile as with benzonitrile); Rhodococcus rhodochrous, Rhodococcus rhodochrous K22 [Thuku 2009]
- adipamide + H2O -> ?; Meyerozyma guilliermondii [Dias 2000]
- adiponitrile + 4 H2O -> adipic acid + 2 NH3 (3% compared to the activity with 3-hexenedinitrile); Pseudomonas fluorescens [Brunner 2018]
- adiponitrile + 4 H2O -> adipic acid + 2 NH3 (42% of the activity as compared to acrylonitrile); Achromobacter denitrificans, Achromobacter denitrificans C-32 [Novikov 2017]
- adiponitrile + 4 H2O -> adipic acid + 2 NH3 (activity is 1.14fold higher compared to activity with 3-cyanopyridine); Cupriavidus necator [Fan 2017]
- adiponitrile + 4 H2O -> adipic acid + 2 NH3 (activity is 2.13fold higher as compared to activity with 3-cyanopyridine); Pannonibacter carbonis [Liu 2019]
- adiponitrile + 4 H2O -> adipic acid + 2 NH3 (activity is comparable to activity with acrylonitrile); Achromobacter denitrificans, Achromobacter denitrificans C-32 [Novikov 2017]
- adiponitrile + H2O -> adipate + NH3; Pseudomonas sp., Meyerozyma guilliermondii, Rhodococcus rhodochrous [Dhillon 1999, Dias 2000, Yeom 2008]
- adiponitrile + H2O -> adipate + NH3 (91% activity compared to glutaronitrile); uncultured bacterium [Bayer 2011]
- adiponitrile + H2O -> adipic acid + NH3; Comamonas testosteroni, Rhodococcus rhodochrous, Streptomyces sp. [Levy-Schil 1995, Yeom 2008, Khandelwal 2007]
- adiponitrile + H2O -> adipic acid + NH3 (100% activity); Comamonas testosteroni [Thuku 2009]
- adiponitrile + H2O -> adipic acid + NH3 (110% of the activity with crotononitrile); Rhodococcus rhodochrous [Kobayashi 1990]
- allylcyanide + 2 H2O -> but-3-enoic acid + NH3 (12% compared to the activity with 3-hexenedinitrile); Pseudomonas fluorescens [Brunner 2018]
- aminoacetonitrile + H2O -> aminoacetic acid + NH3 (30% of the activity with acrylonitrile); Rhodococcus rhodochrous, Rhodococcus rhodochrous tg1-A6 [Luo 2008]
- benzamide + H2O -> ?; Meyerozyma guilliermondii [Dias 2000]
- benzonitrile + 2 H2O -> benzoate + NH3; Pseudomonas fluorescens, Synechocystis sp. [Kim 2009, Zhang 2014]
- benzonitrile + 2 H2O -> benzoate + NH3 (100% activity); Fusarium proliferatum [Yusuf 2015]
- benzonitrile + 2 H2O -> benzoate + NH3 (27.1% of the activity with crotononitrile); Rhodococcus rhodochrous [Kobayashi 1990]
- benzonitrile + 2 H2O -> benzoate + NH3 (55.4% activity compared to 3-cyanopyridine); Cereibacter sphaeroides, Cereibacter sphaeroides LHS-305 [Wang 2014]
- benzonitrile + 2 H2O -> benzoate + NH3 (at 4% of the activity with acrylonitrile); Comamonas testosteroni [Levy-Schil 1995]
- benzonitrile + 2 H2O -> benzoic acid + NH3; Pseudomonas sp., Pseudomonas sp. S1, Meyerozyma guilliermondii, Rhodococcus rhodochrous, Rhodococcus rhodochrous K22 [Dhillon 1999, Dias 2000, Yeom 2008, Thuku 2009]
- benzonitrile + 2 H2O -> benzoic acid + NH3 (100% activity); Rhodococcus rhodochrous, Synechocystis sp., Rhodococcus rhodochrous J1 [Thuku 2009]
- benzonitrile + 2 H2O -> benzoic acid + NH3 (3.8% activity compared to acrylonitrile); Pseudomonas sp., Pseudomonas sp. S1 [Thuku 2009]
- benzonitrile + 2 H2O -> benzoic acid + NH3 (4% activity compared to adiponitrile); Comamonas testosteroni [Thuku 2009]
- benzonitrile + 2 H2O -> benzoic acid + NH3 (4.6% activity compared to fumaronitrile); Acidovorax facilis, Acidovorax facilis 72W [Thuku 2009]
- benzonitrile + 2 H2O -> benzoic acid + NH3 (5% of the activity as compared to acrylonitrile); Achromobacter denitrificans, Achromobacter denitrificans C-32 [Novikov 2017]
- benzonitrile + 2 H2O -> benzoic acid + NH3 (8% of the activity as compared to acrylonitrile); Achromobacter denitrificans, Achromobacter denitrificans C-32 [Novikov 2017]
- benzonitrile + 2 H2O -> benzoic acid + NH3 (94% activity compared to racemic Ibu-CN); Acinetobacter sp., Acinetobacter sp. AK226 [Thuku 2009]
- benzonitrile + 2 H2O -> benzoic acid + NH3 (activity is 2.24fold higher as compared to activity with 3-cyanopyridine); Pannonibacter carbonis, Pannonibacter carbonis Q4.6 [Liu 2019]
- beta-cyano-L-alanine + H2O -> asparagine + aspartic acid (product: 60:40 mixture); Arabidopsis thaliana [Brenner 2002]
- butyronitrile + 2 H2O -> butyric acid + NH3 (48.5% compared to the activity with 3-cyanopyridine); Thermotoga maritima [Chen 2015]
- butyronitrile + 2 H2O -> butyric acid + NH3 (75% of the activity as compared to acrylonitrile); Achromobacter denitrificans, Achromobacter denitrificans C-32 [Novikov 2017]
- butyronitrile + 2 H2O -> butyric acid + NH3 (83% of the activity as compared to acrylonitrile); Achromobacter denitrificans, Achromobacter denitrificans C-32 [Novikov 2017]
- butyronitrile + H2O -> ? (6% activity compared to glutaronitrile); uncultured bacterium [Bayer 2011]
- butyronitrile + H2O -> butyrate + NH3; Pseudomonas sp., Pseudomonas sp. S1 [Dhillon 1999]
- butyronitrile + H2O -> butyrate + NH3 (18.0% of the activity with crotononitrile); Rhodococcus rhodochrous [Kobayashi 1990]
- butyronitrile + H2O -> butyrate + NH3 (425% activity compared to benzonitrile); Fusarium proliferatum [Yusuf 2015]
- butyronitrile + H2O -> butyric acid + NH3; Meyerozyma guilliermondii, Synechocystis sp. [Dias 2000, Mukherjee 2006]
- capronitrile + H2O -> hexanoate + NH3 (38.7% of the activity with crotononitrile); Rhodococcus rhodochrous [Kobayashi 1990]
- chloroacetonitrile + H2O -> chloroacetate + NH3 (61.7% of the activity with crotononitrile); Rhodococcus rhodochrous [Kobayashi 1990]

References:
[Kobayashi 1992] Kobayashi, M.; Yanak, N.; Nagasawa, T.; Yamada, H. Primary structure of an aliphatic nitrile-degrading enzyme, aliphatic nitrilase, from Rhodococcus rhodocrous K22 and expression of its gene and identification of its active site residue (1992), Biochemistry, 31, 9000-9007.
[Kobayashi 1990] Kobayashi, M.; Yanaka, N.; Nagasawa, T.; Yamada, H. Purification and characterization of a novel nitrilase of Rhodococcus rhodochrous K22 that acts on aliphatic nitriles (1990), J. Bacteriol., 172, 4807-4815.
[Levy-Schil 1995] Levy-Schil, S.; Soubrier, F.; Crutz-Le Coq, A.M.; Faucher, D.; Crouzet, J.; Petre, D. Aliphatic nitrilase from a soil-isolated Comamonas testosteroni sp.: gene cloning and overexpression, purification and primary structure (1995), Gene, 161, 15-20.
[Dhillon 1999] Dhillon, J.; Chhatre, S.; Shanker, R.; Shivaraman, N. Transformation of aliphatic and aromatic nitriles by a nitrilase from Pseudomonas sp. (1999), Can. J. Microbiol., 45, 811-815.
[Chauhan 2003] Chauhan, S.; Wu, S.; Blumerman, S.; Fallon, R.D.; Gavagan, J.E.; DiCosimo, R.; Payne, M.S. Purification, cloning, sequencing and over-expression in Escherichia coli of a regioselective aliphatic nitrilase from Acidovorax facilis 72W (2003), Appl. Microbiol. Biotechnol., 61, 118-122.
[Dias 2000] Dias, J.C.T.; Rezende, R.P.; Rosa, C.A.; Lachance, M.A.; Linardi, V.R. Enzymatic degradation of nitriles by a Candida guilliermondii UFMG-Y65 (2000), Can. J. Microbiol., 46, 525-531.
[Brenner 2002] Brenner, C. Catalysis in the nitrilase superfamily (2002), Curr. Opin. Struct. Biol., 12, 775-782.
[Bergeron 2006] Bergeron, S.; Chaplin, D.A.; Edwards, J.H.; Ellis, B.S.; Hill, C.L.; Holt-Tiffin, K.; Knight, J.R.; Mahoney, T.; Osborne, A.P.; Ruecroft, G. Nitrilase-catalyzed desymmetrization of 3-hydroxyglutaronitrile: preparation of a statin side-chain intermediate (2006), Org. Proc. Res. Dev., 10, 661-665.
[Mueller 2006] Mueller, P.; Egorova, K.; Vorgias, C.E.; Boutou, E.; Trauthwein, H.; Verseck, S.; Antranikian, G. Cloning, overexpression, and characterization of a thermoactive nitrilase from the hyperthermophilic archaeon Pyrococcus abyssi (2006), Protein Expr. Purif., 47, 672-681.
[Hann 2004] Hann, E.C.; Sigmund, A.E.; Fager, S.K.; Cooling, F.B.; Gavagan, J.E.; Bramucci, M.G.; Chauhan, S.; Payne, M.S.; DiCosimo, R. Regioselective biocatalytic hydrolysis of (E,Z)-2-methyl-2-butenenitrile for production of (E)-2-methyl-2-butenoic acid (2004), Tetrahedron, 60, 577-581.
[Yeom 2008] Yeom, S.J.; Kim, H.J.; Lee, J.K.; Kim, D.E.; Oh, D.K. A determinant residue of substrate specificity in nitrilase from Rhodococcus rhodochrous ATCC 33278 for aliphatic and aromatic nitriles (2008), Biochem. J., 415, 401-407.
[Holtze 2006] Holtze, M.S.; Sorensen, J.; Hansen, H.C.; Aamand, J. Transformation of the herbicide 2,6-dichlorobenzonitrile to the persistent metabolite 2,6-dichlorobenzamide (BAM) by soil bacteria known to harbour nitrile hydratase or nitrilase (2006), Biodegradation, 17, 503-510.
[Mukherjee 2006] Mukherjee, C.; Zhu, D.; Biehl, E.R.; Hua, L. Exploring the synthetic applicability of a cyanobacterium nitrilase as catalyst for nitrile hydrolysis (2006), Eur. J. Org. Chem., 23, 5238-5242.
[Khandelwal 2007] Khandelwal, A.K.; Nigam, V.K.; Choudhury, B.; Mohan, M.K.; Ghosh, P. Optimization of nitrilase production from a new thermophilic isolate (2007), J. Chem. Technol. Biotechnol., 82, 646-651.
[Luo 2008] Luo, H.; Fan, L.; Chang, Y.; Ma, J.; Yu, H.; Shen, Z. Gene cloning, overexpression, and characterization of the nitrilase from Rhodococcus rhodochrous tg1-A6 in E. coli (2008), Appl. Biochem. Biotechnol., 160, 393-400.
[Kim 2009] Kim, J.S.; Tiwari, M.K.; Moon, H.J.; Jeya, M.; Ramu, T.; Oh, D.K.; Kim, I.W.; Lee, J.K. Identification and characterization of a novel nitrilase from Pseudomonas fluorescens Pf-5 (2009), Appl. Microbiol. Biotechnol., 83, 273-283.
[Nigam 2009] Nigam, V.K.; Khandelwal, A.K.; Gothwal, R.K.; Mohan, M.K.; Choudhury, B.; Vidyarthi, A.S.; Ghosh, P. Nitrilase-catalysed conversion of acrylonitrile by free and immobilized cells of Streptomyces sp. (2009), J. Biosci., 34, 21-26.
[Bayer 2011] Bayer, S.; Birkemeyer, C.; Ballschmiter, M. A nitrilase from a metagenomic library acts regioselectively on aliphatic dinitriles (2011), Appl. Microbiol. Biotechnol., 89, 91-98.
[Thuku 2009] Thuku, R.; Brady, D.; Benedik, M.; Sewell, B. Microbial nitrilases: Versatile, spiral forming, industrial enzymes (2009), J. Appl. Microbiol., 106, 703-727.
[Sharma 2009] Sharma, N.; Kushwaha, R.; Sodhi, J.; Bhalla, T. In silico analysis of amino acid sequences in relation to specificity and physiochemical properties of some microbial nitrilases (2009), J. Proteomics Bioinform., 2, 185-192.
[He 2011] He, Y.C.; Ma, C.L.; Xu, J.H.; Zhou, L. A high-throughput screening strategy for nitrile-hydrolyzing enzymes based on ferric hydroxamate spectrophotometry (2011), Appl. Microbiol. Biotechnol., 89, 817-823.
[Fang 2015] Fang, S.; An, X.; Liu, H.; Cheng, Y.; Hou, N.; Feng, L.; Huang, X.; Li, C. Enzymatic degradation of aliphatic nitriles by Rhodococcus rhodochrous BX2, a versatile nitrile-degrading bacterium (2015), Biores. Technol., 185, 28-34.
[Yusuf 2015] Yusuf, F.; Rather, I.A.; Jamwal, U.; Gandhi, S.G.; Chaubey, A. Cloning and functional characterization of nitrilase from Fusarium proliferatum AUF-2 for detoxification of nitriles (2015), Funct. Integr. Genomics, 15, 413-424.
[Zhang 2014] Zhang, L.; Yin, B.; Wang, C.; Jiang, S.; Wang, H.; Yuan, Y.A.; Wei, D. Structural insights into enzymatic activity and substrate specificity determination by a single amino acid in nitrilase from Synechocystis sp. PCC6803 (2014), J. Struct. Biol., 188, 93-101.
[Wang 2014] Wang, H.; Li, G.; Li, M.; Wei, D.; Wang, X. A novel nitrilase from Rhodobacter sphaeroides LHS-305: cloning, heterologous expression and biochemical characterization (2014), World J. Microbiol. Biotechnol., 30, 245-252.
[Sharma 2018] Sharma, N.; Verma, R.; Savitri, R.; Bhalla, T.C. Classifying nitrilases as aliphatic and aromatic using machine learning technique (2018), 3 Biotech, 8, 68 .
[Novikov 2017] Novikov, A.; Riabchenko, L.; Leonova, T.; Larikova, G.; Lavrov, K.; Glinskii, S.; Yanenko, A. Bacterial strain Alcaligenes denitrificans C-32 containing two nitrilases with different substrate specificities (2017), Appl. Biochem. Microbiol., 53, 786-791 .
[Fan 2017] Fan, H.; Chen, L.; Sun, H.; Wang, H.; Ren, Y.; Wei, D. A novel nitrilase from Ralstonia eutropha H16 and its application to nicotinic acid production (2017), Bioprocess Biosyst. Eng., 40, 1271-1281 .
[Liu 2019] Liu, D.; Xi, L.; Han, D.; Dou, K.; Su, S.; Liu, J. Cloning, expression, and characterization of a novel nitrilase, PaCNit, from Pannonibacter carbonis Q4.6 (2019), Biotechnol. Lett., 41, 583-589 .
[Chen 2015] Chen, Z.; Chen, H.; Ni, Z.; Tian, R.; Zhang, T.; Jia, J.; Yang, S. Expression and characterization of a novel nitrilase from hyperthermophilic bacterium Thermotoga maritima MSB8 (2015), J. Microbiol. Biotechnol., 25, 1660-1669 .
[Han 2015] Han, C.; Yao, P.; Yuan, J.; Duan, Y.; Feng, J.; Wang, M.; Wu, Q.; Zhu, D. Nitrilase-catalyzed hydrolysis of 3-aminopropionitrile at high concentration with a tandem reaction strategy for shifting the reaction to beta-alanine formation (2015), J. Mol. Catal. B, 115, 113-118 .
[Brunner 2018] Brunner, S.; Eppinger, E.; Fischer, S.; Groening, J.; Stolz, A. Conversion of aliphatic nitriles by the arylacetonitrilase from Pseudomonas fluorescens EBC191 (2018), World J. Microbiol. Biotechnol., 34, 91 .
[Shen 2021] Shen, J.D.; Cai, X.; Liu, Z.Q.; Zheng, Y.G. Nitrilase a promising biocatalyst in industrial applications for green chemistry (2021), Crit. Rev. Biotechnol., 41, 72-93.